Caption: Proposed detoxification mechanism (path a) and biosynthetic pathway by MSH (path b)
Paper: Steady-State and Pre-Steady-State Kinetic Analysis of Mycobacterium smegmatis Cysteine Ligase (MshC). Fan Fan, et al. Biochemistry. ;46(40):11421-11429. PMC2526253, F1
Pathway figure: Proposed detoxification mechanism (path a) and biosynthetic pathway by MSH (path b)
